Possible Homo sapiens genes, matched automatically to the figure's text: PRKAG2, PRKAA1, PRKAA2, PRKAB1, PRKAB2, PRKAG1, PRKAG3, RAC1, MAPK3, MAPK1, MAPK8, MAPK9, MAPK10, MAPK14, MAPK11, MAPK13, MAPK12

Caption: Cartoon demonstrating that delphinidin attenuates pathological cardiac hypertrophy via the AMPK/NOX/MAPK signaling pathway.
Paper: Delphinidin attenuates pathological cardiac hypertrophy via the AMPK/NOX/MAPK signaling pathway. Youming Chen, et al. Aging (Albany NY). 2020 Mar 31;12(6):5362-5383. PMC7138591, F10
Pathway figure: Cartoon demonstrating that delphinidin attenuates pathological cardiac hypertrophy via the AMPK/NOX/MAPK signaling pathway
